MNXR183327: L-tyrosine 4-methylphenol-lyase (2-iminoacetate-forming)

Reaction: AH2 (MNXM1102421) + S-adenosyl-L-methionine (MNXM1363767) + L-tyrosine (MNXM76) = 5'-deoxyadenosine (MNXM1103313) + 2-iminoacetate (MNXM1984) + A (MNXM35) + L-methionine (MNXM738804) + 4-methylphenol (MNXM828)
Not balanced or not checked.
Compounds:
- AH2 (MNXM1102421; seedM:cpd11610)
- S-adenosyl-L-methionine (MNXM1363767; chebi:59789), C15H23N6O5S, charge 1, SMILES C[S+](CC[C@H]([NH3+])C(=O)[O-])C[C@H]1O[C@@H](N2C=NC3=C2N=CN=C3N)[C@H](O)[C@@H]1O
- L-tyrosine (MNXM76; chebi:58315), C9H11NO3, charge 0, SMILES [NH3+][C@@H](CC1=CC=C(O)C=C1)C(=O)[O-]
- 5'-deoxyadenosine (MNXM1103313; chebi:17319), C10H13N5O3, charge 0, SMILES C[C@H]1O[C@@H](N2C=NC3=C2N=CN=C3N)[C@H](O)[C@@H]1O
- 2-iminoacetate (MNXM1984; chebi:77846), C2H3NO2, charge 0, SMILES [NH2+]=CC(=O)[O-]
- A (MNXM35; chebi:13193), H4*, charge 0, SMILES [H][*]([H])([H])[H]
- L-methionine (MNXM738804; chebi:57844), C5H11NO2S, charge 0, SMILES CSCC[C@H]([NH3+])C(=O)[O-]
- 4-methylphenol (MNXM828; chebi:17847), C7H8O, charge 0, SMILES CC1=CC=C(O)C=C1

The same reaction in each source database:
- ModelSEED rxn40101 (L-tyrosine 4-methylphenol-lyase (2-iminoacetate-forming)): S-Adenosyl-L-methionine + L-Tyrosine + AH2 = L-Methionine + p-Cresol + 5'-Deoxyadenosine + A + Iminoglycine
